# mmu-miR-7a-2-3p

Organism: Mus musculus
Source: miRTarBase
Content: experimentally tested microRNA to target interactions; genes are those of the organism named

Repressed targets with strong evidence (7):
- Pfn2 (profilin 2): Immunohistochemistry, Luciferase reporter assay, Microarray, qRT-PCR, Western blot, Southern Blotting; PMID 24789793
- Snca (synuclein, alpha): Immunohistochemistry, Luciferase reporter assay, Microarray, qRT-PCR, Western blot, Southern Blotting; PMID 24789793
- Cplx1 (complexin 1): Immunohistochemistry, Luciferase reporter assay, Microarray, qRT-PCR, Western blot, Southern Blotting; PMID 24789793
- Basp1 (brain abundant, membrane attached signal protein 1): Immunohistochemistry, Luciferase reporter assay, Microarray, qRT-PCR, Western blot, Southern Blotting; PMID 24789793
- Prkcb (protein kinase C, beta): Immunohistochemistry, Luciferase reporter assay, Microarray, qRT-PCR, Western blot, Southern Blotting; PMID 24789793
- Zdhhc9 (zinc finger, DHHC domain containing 9): Immunohistochemistry, Luciferase reporter assay, Microarray, qRT-PCR, Western blot, Southern Blotting; PMID 24789793
- Wipf2 (WAS/WASL interacting protein family, member 2): Immunohistochemistry, Luciferase reporter assay, Microarray, qRT-PCR, Western blot, Southern Blotting; PMID 24789793
